Drug group: Abacavir
KEGG drug group DG00660

Class:
- Antiviral
- DG01890  Nucleoside reverse transcriptase inhibitor (NRTI)
- DG03107  Anti-HIV agent
- DG01656  HIV reverse transcriptase inhibitor

Members:
- D07057  Abacavir (INN)
- D00891  Abacavir sulfate (JAN/USP)  <JP/US>
- D02734  Abacavir succinate (USAN)

Comment:
- ATC code: J05AF06
